# DNA-directed RNA polymerase (gene POLR1B, UniProt A6QLS0, BMDBP01085)

Organism: Bos taurus
Type: enzyme
General function: Transcription
Specific function: DNA-dependent RNA polymerase catalyzes the transcription of DNA into RNA using the four ribonucleoside triphosphates as substrates.

## Associated metabolites
Guanosine; Pyrophosphate; Triphosphate